ADRA2C (adrenergic, alpha-2C-, receptor)
Signalling relations curated in SPIKE. Organism: Homo sapiens.

Member of: Rhodopsin-alpha (family)